Fatty acid biosynthesis (hexadecenoic acid; c16:1) in Acinetobacter baumannii ATCC 19606 = CIP 70.34 = JCM 6841
Subsystem of Curated model of A. baumannii ATCC 19606 (BioModels MODEL2406250008), a genome-scale metabolic model of Acinetobacter baumannii ATCC 19606 = CIP 70.34 = JCM 6841. It holds 1 reaction and 8 genes.

1. synthesis of hexadecenoyl-[acyl-carrier protein] (R175), EC 1.1.1.100, 1.3.1.9, 2.3.1.41, 2.3.1.180, 4.2.1.-
   Acetyl-[acyl-carrier protein] + 7 Malonyl-[acyl-carrier protein] + 13 NADPH => 13 NADP+ + Hexadecenoyl-[acyl-carrier protein] + 7 CO2 + 7 Acyl-carrier protein  (cytoplasm)
   Genes: PROKKA_03462 and PROKKA_00604 and (PROKKA_03267 or PROKKA_02588 or PROKKA_02772 or PROKKA_00377) and PROKKA_00091 and PROKKA_02657